Therapeutic strategies targeting Wnt/Beta-catenin signaling for colorectal cancer (Review)
Therapeutic strategies targeting Wnt/β-catenin signaling for colorectal cancer (Review). Yong Ji, et al. Int J Mol Med. 2022 Jan;49(1):1. PMC8589460, F1

Schematic illustration of the Wnt/β-catenin signaling pathway. (A) Inactive Wnt/β-catenin pathway: In the absence of Wnt ligands, GSK-3β and CK1 phosphorylate β-catenin for poly-ubiquitination by β-TrCP and subsequent proteasome-mediated degradation. (B) Active β-catenin pathway: In the presence of Wnt ligands, the formation of the destruction complex is affected, leading to the nuclear translocation of β-catenin. GSK-3β, glycogen synthase kinase-3β; CK1, casein kinase 1; β-TrCP, β-transducin repeats-containing protein.

Text mining of the figure suggests these Homo sapiens genes: APC, CTNNB1, GSK3B, LRP6, LRP5, MYC
Text mining of the figure suggests these Mus musculus genes: Apc, Ctnnb1, Lrp6, Lrp5, Myc, di
